Reaction: 1-phosphatidyl-D-myo-inositol inositolphosphohydrolase
KEGG reaction R03332

## Equation
1-Phosphatidyl-D-myo-inositol + H2O <=> Inositol 1-phosphate + 1,2-Diacyl-sn-glycerol

## Compounds
- H2O (C00001, H2O)
- 1,2-Diacyl-sn-glycerol (C00641, C5H6O5R2)
- Inositol 1-phosphate (C01177, C6H13O9P)
- 1-Phosphatidyl-D-myo-inositol (C01194, C11H17O13PR2)

## Substrate-product pairs
- 1,2-Diacyl-sn-glycerol / 1-Phosphatidyl-D-myo-inositol (RC00017)
- Inositol 1-phosphate / 1-Phosphatidyl-D-myo-inositol (RC00425)

## Pathways
- Inositol phosphate metabolism (map00562)
- Metabolic pathways (map01100)

## Enzymes
- phosphoinositide phospholipase C (EC 3.1.4.11)
- phospholipase C (EC 3.1.4.3)
- phosphatidylinositol diacylglycerol-lyase (EC 4.6.1.13)

## Orthologs
- phospholipase C (plc, K01114): Arabidopsis NPC1, NPC2, NPC4, NPC5, NPC6
- phosphatidylinositol phospholipase C, gamma-1 (PLCG1, K01116): human PLCG1
- 1-phosphatidylinositol phosphodiesterase (plc, K01771)
- phosphatidylinositol phospholipase C, delta (PLCD, K05857): human PLCD3, PLCD1, PLCD4; budding yeast PLC1; Arabidopsis AT2G40116, PLC2, PLC9, PLC8, AT3G55940, PLC1, PLC5, PLC4
- phosphatidylinositol phospholipase C, beta (PLCB, K05858): human PLCB1, PLCB2, PLCB3, PLCB4
- phosphatidylinositol phospholipase C, gamma-2 (PLCG2, K05859): human PLCG2
- phosphatidylinositol phospholipase C, epsilon (PLCE, K05860): human PLCE1
- phosphatidylinositol phospholipase C, zeta (PLCZ, K05861): human PLCZ1
- phospholipase C / alpha-toxin (plc, cpa, K16619)
- phosphatidylinositol phospholipase C, eta (PLCH, K19006): human PLCH1, PLCH2
